# probable CDP-alcohol phosphatidyltransferase (PA2541)

Organism: Pseudomonas aeruginosa PAO1
Location: Cytoplasmic Membrane
General function: phospholipid biosynthetic process
Specific function: phosphotransferase activity, for other substituted phosphate groups

## Gene Ontology
Component: membrane
Function: phosphotransferase activity, for other substituted phosphate groups
Process: phospholipid biosynthetic process